A glycan

Properties
* Mass: 1563.4 (Cer)
* Composition: (Gal)2 (GalNAc)1 (Glc)1 (Neu5Ac)3 (Cer)1

Pathways
* Glycosphingolipid biosynthesis - ganglio series (map00604)
* Metabolic pathways (map01100)

Classification
* Lipids > SP  Sphingolipids > SP06 Acidic glycosphingolipids > SP0601 Gangliosides

This glycan is GT1aalpha.
KEGG glycan G00128
Also called: (Gal)2 (GalNAc)1 (Glc)1 (Neu5Ac)3 (Cer)1

Cross-references
* CCSD
* GlyTouCan: G02149VR
* LIPIDMAPS: LMSP0601BF00
* JCGGDB: JCGG-STR014592
* GlycoEpitope: EP0111

References
* Nakamura K et al. A novel ganglioside in dogfish brain. Occurrence of a trisialoganglioside with a sialic acid linked to N-acetylgalactosamine. J Biol Chem 263:9896-900 (1988) PMID:3384822
